Linolenic Acids
Bos taurus, Comparative Toxicogenomics Database, MeSH D008042

Linolenic Acids results in increased expression of mRNA:
- CPT1A (PMID 18565938)
